Type: small molecule
Organism: Homo sapiens

Curated causal relations that act on it:
1. CD38 (ADP-ribosyl cyclase/cyclic ADP-ribose hydrolase 1) up-regulates the quantity of [this small molecule] by chemical modification.
  Evidence (PMID 18626062; Homo sapiens): CD38 is also able to catalyze the degradation of the NAD precursor [this small molecule] mono-nucleotide (NMN) into [this small molecule]
2. SIRT1 (NAD-dependent protein deacetylase sirtuin-1) up-regulates the quantity of [this small molecule] by chemical modification.
  Evidence (PMID 18662546; Homo sapiens): The SIRT1 catalytic reaction involves the breakdown of one NAD+ molecule for each deacetylated acetyl lysine and the generation of [this small molecule] and O-acetyl-ADP-ribose.

Regulated entity: nicotinamide
Identifier: CHEBI:17154